GTF2A1 (Homo sapiens): relations recorded in PhosphoSitePlus

GTF2A1 has its phosphorylation controlled by TAF1 [PMID 11278496, 21983960, 22424773, 22496350, 27251275].